Thiamine biosynthesis protein THI22 (THI22, YPR121W, UniProt Q06490)

Organism: Saccharomyces cerevisiae S288C
Location: Secreted (Potential)
General function: Coenzyme transport and metabolism
Specific function: Essential for thiamine biosynthesis

Reactions
Adenosine triphosphate + 4-amino-5-hydroxymethyl-2-methylpyrimidine => 4-amino-2-methyl-5-phosphomethylpyrimidine + hydron + ADP
4-amino-2-methyl-5-phosphomethylpyrimidine + Adenosine triphosphate => 4-amino-2-methyl-5-diphosphomethylpyrimidine + ADP

Metabolites
Adenosine triphosphate; 4-amino-2-methyl-5-diphosphomethylpyrimidine; 4-amino-5-hydroxymethyl-2-methylpyrimidine; 4-amino-2-methyl-5-phosphomethylpyrimidine; hydron; ADP

References
PMID 9169875, PMID 10383756